Non-canonical polycomb repressive complex 1.3, RING1-RYBP-CKIIA1 variant
Organism: Homo sapiens
Complex Portal accession: CPX-2286
Also called: Non-canonical PRC1 complex; ncPRC1.4 complex

Acts as a transcriptional activator. Lacks ubiquitin ligase activity potentially due to phosphorylation by casein kinase 2. The neuronal transcription factor AUTS2, recruits the EP300 transcriptional co-activator to promote gene activation.

Properties: The RING1 and PCGF component associate through extensive contacts between partially hydrophilic surfaces of their RING fingers, forming a heterodimeric RING ubiquitin ligase.

Gene Ontology: chromatin (GO:0000785); heterochromatin formation (GO:0031507); PRC1 complex (GO:0035102); positive regulation of DNA-templated transcription (GO:0045893)

Components:
- the complex Casein kinase II complex, CSNK2A1 variant (CPX-914)
- RING1 (E3 ubiquitin-protein ligase RING1, UniProt Q06587)
- PCGF3 (Polycomb group RING finger protein 3, UniProt Q3KNV8)
- RYBP (RING1 and YY1-binding protein, UniProt Q8N488)
- AUTS2 (Autism susceptibility gene 2 protein, UniProt Q8WXX7)

All protein subunits: AUTS2, CSNK2A1, CSNK2B, PCGF3, RING1, RYBP
EC: 2.7.11.1
Rhea reactions: RHEA:17989, RHEA:46608
Evidence: biological system reconstruction evidence based on inference from background scientific knowledge used in manual assertion (ECO:0005547)
References: PMID 22325352, PMID 33202645, PMID 35431798, PMID 25519132